# Glycosyltransferase 54
Organism: Homo sapiens
Source: UniProt family, family

Members (4):
1. MGAT4A, MGAT4B, MGAT4C, MGAT4D